SEED subsystem: Ribonuclease H

Variants:
+1 for RNase HI
+2 for RNase HII
+4 for RNase HIII

Ribonuclease HI (EC 3.1.26.4)
Ribonuclease HII (EC 3.1.26.4)
Ribonuclease HIII (EC 3.1.26.4)

Involved in RNA primer removal in DNA replication.

Should really be in an DNA replication subsystem.

Several of the Ribonuclease HI-related proteins appear to be prophage-associated.###############################
LITERATURE